Phenylpropanoid and monolignol biosynthetic pathways
Lignin biosynthesis perturbations affect secondary cell wall composition and saccharification yield in Arabidopsis thaliana. Rebecca Van Acker, et al. Biotechnol Biofuels. 2013;6:46-46. PMC3661393, F1

Phenylpropanoid and monolignol biosynthetic pathways. The grey box represents the phenylpropanoid and monolignol biosynthetic pathways that are generally accepted for angiosperms with indication of the 20 mutant alleles studied (in red). The general phenylpropanoid pathway starts with PAL and ends with CCoAOMT, whereas the monolignol-specific biosynthesis starts with CCR.

Possible Homo sapiens genes, matched automatically to the figure's text: FSHB, CAD, COMT, CGA
